# PrRP receptor
Class: G protein-coupled receptor
Family: Prolactin-releasing peptide receptor
Genes: human PRLHR; mouse Prlhr; rat Prlhr

Ligands:
Endogenous: PTHrP [PTHLH] (agonist, full agonist; human)
Endogenous: PrRP-20 [PRLH] (agonist, full agonist; pKi 9.0-9.6; human; PMID 11030716, 12606605)
Endogenous: PrRP-31 [PRLH] (agonist, full agonist; pKi 9.0-9.2; human; PMID 11030716, 12606605)
Endogenous: neuropeptide Y [NPY|Npy|Npy] (antagonist, selective; pKi 5.4; human; PMID 15885496)
NPY-(18-36) (human, pig) (agonist, partial agonist; pKi 5.1; human; PMID 12606605)
PrRP-(24-31) (human) (agonist, full agonist; pKi 7.3; human; PMID 12606605)
PrRP-20 [Prlh] (agonist, full agonist; pKi 9.7; human; PMID 11030716)
PrRP-31 [Prlh] (agonist, full agonist; pKi 9.5; human; PMID 11030716)
[125I]PrRP-20 (human) (agonist, full agonist; pKd 9.2-10.6; human; PMID 11030716)
[125I]PrRP31 (agonist, full agonist; human; PMID 15752583)
compound 18-S4 [PMID: 31413801] (agonist; pEC50 8.1; human; PMID 31413801)

Rank order of potency: PrRP-20 = PrRP-31 (Human)
Rank order of potency: PrRP-20 = PrRP-31 (Mouse)
Rank order of potency: PrRP-20 = PrRP-31 (Rat)